Pyroptosis is a critical inflammatory pathway in the placenta from early onset preeclampsia and in human trophoblasts exposed to hypoxia and endoplasmic reticulum stressors
Pyroptosis is a critical inflammatory pathway in the placenta from early onset preeclampsia and in human trophoblasts exposed to hypoxia and endoplasmic reticulum stressors. Shi-Bin Cheng, et al. Cell Death Dis. 2019 Dec;10(12):927. PMC6895177, F8

Chronic pathological stimuli such as hypoxia induce excessive ER stress, which, in turn, hyperactivates UPR and impairs autophagy. Hyperactivated UPR enhances TXNIP and subsequently triggers NLRP3 inflammasome activation. Activated NLRP3 inflammasome increases the production of active caspase-1, which, in turn, cleaves pro-IL-18/pro-IL-1β and pro-GSDMD into matured IL-18/IL-1β and N-terminal fragments of GSDMD, respectively. N-terminal fragments of GSDMD are translocated to the plasma membrane and form pores, which leads to pyroptosis and subsequent release of cell contents including DAMP, contributing to sterile inflammation. On the other hand, impaired autophagy may trigger pyroptosis, leading to sterile inflammation.

Text mining of the figure suggests these Homo sapiens genes: ATF6, NLRP3, TXNIP, IL1B, HMGB1
